A compound

Properties:
  Formula: C24H31FO6
  Exact mass: 434.2105
  Mol weight: 434.4977

Name of this compound: Dexamethasone acetate anhydrous
KEGG compound C08174

Comment:
  Same as: D07796

Cross-references:
  CAS: 1177-87-3
  PubChem: 10374
  ChEBI: 4463
  NIKKAJI: J21.193A
